MNXR201317: reaction in the MetaNetX namespace

Reaction: diphosphate (MNXM11) + phenylacetyl-AMP (MNXM1375887) = H(+) (MNXM1) + ATP (MNXM3) + 2-phenylacetate (MNXM737265)
Mass and charge balanced.
Compounds:
- diphosphate (MNXM11; chebi:33019), HO7P2, charge -3, SMILES [H]OP(=O)([O-])OP(=O)([O-])[O-]
- phenylacetyl-AMP (MNXM1375887; chebi:188354), C18H19N5O8P, charge -1, SMILES NC1=NC=NC2=C1N=CN2[C@@H]1O[C@H](COP(=O)([O-])OC(=O)CC2=CC=CC=C2)[C@@H](O)[C@H]1O
- H(+) (MNXM1; mnx:PROTON), H, charge 1, SMILES [H+]
- ATP (MNXM3; chebi:30616), C10H12N5O13P3, charge -4, SMILES NC1=NC=NC2=C1N=CN2[C@@H]1O[C@H](COP(=O)([O-])OP(=O)([O-])OP(=O)([O-])[O-])[C@@H](O)[C@H]1O
- 2-phenylacetate (MNXM737265; chebi:18401), C8H7O2, charge -1, SMILES O=C([O-])CC1=CC=CC=C1

The same reaction in each source database:
- Rhea 69727: 2-phenylacetate + ATP + H(+) = phenylacetyl-AMP + diphosphate
